palmitoleate biosynthesis III (cyanobacteria)

Organisms with evidence: Nostoc sp. 36
Source: MetaCyc
The source copy stores no step order; order and directions below are inferred from shared metabolites.

Identifier: PWY-7589
Synonyms: palmitoleic acid biosynthesis III (cyanobacteria)
Pathway class: Palmitoleate Biosynthesis
Expected taxonomic range: Viridiplantae; Cyanobacteriota
Key reactions: sn-2 palmitoyl-lipid delta9 desaturase

Reaction steps:
1. palmitoyl-CoA + a 1-acyl-sn-glycerol 3-phosphate => a 1-acyl-2-palmitoyl-sn-glycerol 3-phosphate + coenzyme A (EC 2.3.1.51; RXN-16032)
   no enzyme is linked to this step in the database
2. a 1-acyl-2-palmitoyl-sn-glycerol 3-phosphate + 2 reduced ferredoxin [iron-sulfur] cluster + oxygen + 2 H+ => a 1-acyl-2-palmitoleoyl-sn-glycerol 3-phosphate + 2 oxidized ferredoxin [iron-sulfur] cluster + 2 H2O (EC 1.14.19.27; RXN-16035)
   enzyme: sn-2 palmitoyl-lipid Δ9 desaturase [Nostoc sp. 36], encoded by desC2 (Q704E9)

Genes (1): desC2
